# 7-deoxyloganetic alcohol,[reduced NADPH---hemoprotein reductase]:oxygen oxidoreductase
KEGG reaction R12253

Equation
7-Deoxyloganetic alcohol + [Reduced NADPH---hemoprotein reductase] + Oxygen <=> Iridotrial + [Oxidized NADPH---hemoprotein reductase] + 2 H2O

Compounds
- H2O (C00001, H2O)
- Oxygen (C00007, O2)
- [Reduced NADPH---hemoprotein reductase] (C03024)
- [Oxidized NADPH---hemoprotein reductase] (C03161)
- Iridotrial (C06070, C10H14O3)
- 7-Deoxyloganetic alcohol (C22014, C10H16O3)

Pathways
- Monoterpenoid biosynthesis (map00902)
- Metabolic pathways (map01100)
- Biosynthesis of secondary metabolites (map01110)

Enzymes
- nepetalactol monooxygenase (EC 1.14.14.161)

Orthologs
- nepetalactol monooxygenase (CYP76A26, K20618)

Comment
- the second step of three-step reaction (see R12230, R12231+R12253+R12182)
